LRP5, low density lipoprotein receptor-related protein 5 (Homo sapiens)

Lipid-related gene in the LIPID MAPS Proteome Database (LMP012345). Gene ID 4041. UniProt O75197.

Synonyms: HBM; LR3; OPS; EVR1; EVR4; LRP7; OPPG; BMND1; LRP-5; OPTA1; VBCH2;
Map Location: 11q13.4
Summary: This gene encodes a transmembrane low-density lipoprotein receptor that binds and internalizes ligands in the process of receptor-mediated endocytosis. This protein also acts as a co-receptor with Frizzled protein family members for transducing signals by Wnt proteins and was originally cloned on the basis of its association with type 1 diabetes mellitus in humans. This protein plays a key role in skeletal homeostasis and many bone density related diseases are caused by mutations in this gene. Mutations in this gene also cause familial exudative vitreoretinopathy. Alternative splicing results in multiple transcript variants. [provided by RefSeq, May 2014]
Disease: Endosteal hyperostosis, Worth type (WENHY) [MIM:144750]: An autosomal dominant sclerosing bone dysplasia clinically characterized by elongation of the mandible, increased gonial angle, flattened forehead, and the presence of a slowly enlarging osseous prominence of the hard palate (torus palatinus). Serum calcium, phosphorus and alkaline phosphatase levels are normal. Radiologically, it is characterized by early thickening of the endosteum of long bones, the skull and of the mandible. With advancing age, the trabeculae of the metaphysis become thickened. WENHY becomes clinically and radiologically evident by adolescence, does not cause deformity except in the skull and mandible, and is not associated with bone pain or fracture. Affected patients have normal height, proportion, intelligence and longevity Note=The disease is caused by mutations affecting the gene represented in this entry.
Disease: High bone mass trait (HBM) [MIM:601884]: Rare phenotype characterized by exceptionally dense bones. HBM individuals show otherwise a completely normal skeletal structure and no other unusual clinical findings. {ECO:0000269 PubMed:11741193, ECO:0000269 PubMed:12015390, ECO:0000269 PubMed:15824861}. Note=The disease is caused by mutations affecting the gene represented in this entry.
Disease: Osteopetrosis, autosomal dominant 1 (OPTA1) [MIM:607634]: A rare genetic disease characterized by abnormally dense bone, due to defective resorption of immature bone. Osteopetrosis occurs in two forms: a severe autosomal recessive form occurring in utero, infancy, or childhood, and a benign autosomal dominant form occurring in adolescence or adulthood. OPTA1 is an autosomal dominant form characterized by generalized osteosclerosis most pronounced in the cranial vault. Patients are often asymptomatic, but some suffer from pain and hearing loss. It appears to be the only type of osteopetrosis not associated with an increased fracture rate Note=The disease is caused by mutations affecting the gene represented in this entry.
Disease: Osteoporosis (OSTEOP) [MIM:166710]: A systemic skeletal disorder characterized by decreased bone mass and deterioration of bone microarchitecture without alteration in the composition of bone. The result is fragile bones and an increased risk of fractures, even after minimal trauma. Osteoporosis is a chronic condition of multifactorial etiology and is usually clinically silent until a fracture occurs. {ECO:0000269 PubMed:14727154, ECO:0000269 PubMed:15824851, ECO:0000269 PubMed:16234968}. Note=Disease susceptibility is associated with variations affecting the gene represented in this entry.
Disease: Osteoporosis-pseudoglioma syndrome (OPPG) [MIM:259770]: A disease characterized by congenital or infancy-onset blindness and severe juvenile-onset osteoporosis and spontaneous fractures. Additional clinical manifestations may include microphthalmos, abnormalities of the iris, lens or vitreous, cataracts, short stature, microcephaly, ligamental laxity, mental retardation and hypotonia. {ECO:0000269 PubMed:11719191, ECO:0000269 PubMed:16252235, ECO:0000269 PubMed:16679074, ECO:0000269 PubMed:17437160, ECO:0000269 PubMed:18602879}. Note=The disease is caused by mutations affecting the gene represented in this entry.
Disease: Van Buchem disease 2 (VBCH2) [MIM:607636]: VBCH2 is an autosomal dominant sclerosing bone dysplasia characterized by cranial osteosclerosis, thickened calvaria and cortices of long bones, enlarged mandible and normal serum alkaline phosphatase levels Note=The disease is caused by mutations affecting the gene represented in this entry.
Disease: Vitreoretinopathy, exudative 4 (EVR4) [MIM:601813]: A disorder of the retinal vasculature characterized by an abrupt cessation of growth of peripheral capillaries, leading to an avascular peripheral retina. This may lead to compensatory retinal neovascularization, which is thought to be induced by hypoxia from the initial avascular insult. New vessels are prone to leakage and rupture causing exudates and bleeding, followed by scarring, retinal detachment and blindness. Clinical features can be highly variable, even within the same family. Patients with mild forms of the disease are asymptomatic, and their only disease related abnormality is an arc of avascular retina in the extreme temporal periphery. {ECO:0000269 PubMed:15024691, ECO:0000269 PubMed:15346351, ECO:0000269 PubMed:15981244, ECO:0000269 PubMed:16929062, ECO:0000269 PubMed:19324841, ECO:0000269 PubMed:20340138, ECO:0000269 PubMed:24715757}. Note=The disease is caused by mutations affecting the gene represented in this entry.
Function: Component of the Wnt-Fzd-LRP5-LRP6 complex that triggers beta-catenin signaling through inducing aggregation of receptor- ligand complexes into ribosome-sized signalsomes. Cell-surface coreceptor of Wnt/beta-catenin signaling, which plays a pivotal role in bone formation. The Wnt-induced Fzd/LRP6 coreceptor complex recruits DVL1 polymers to the plasma membrane which, in turn, recruits the AXIN1/GSK3B-complex to the cell surface promoting the formation of signalsomes and inhibiting AXIN1/GSK3- mediated phosphorylation and destruction of beta-catenin. Appears be required for postnatal control of vascular regression in the eye. Required for posterior patterning of the epiblast during gastrulation. {ECO:0000269 PubMed:11336703, ECO:0000269 PubMed:11448771, ECO:0000269 PubMed:14727154, ECO:0000269 PubMed:14731402, ECO:0000269 PubMed:15778503}.
Ptm: Phosphorylation of cytoplasmic PPPSP motifs regulates the signal transduction of the Wnt signaling pathway through acting as a docking site for AXIN1
Similarity: Belongs to the LDLR family
Similarity: Contains 20 LDL-receptor class B repeats
Similarity: Contains 3 LDL-receptor class A domains
Similarity: Contains 4 EGF-like domains
Subcellular Location: Membrane; Single-pass type I membrane protein. Endoplasmic reticulum Note=Chaperoned to the plasma membrane by MESD
Subunit: Homodimer; disulfide-linked. Forms phosphorylated oligomer aggregates on Wnt-signaling (By similarity). Component of a Wnt-signaling complex that contains a WNT protein, a FZD protein and LRP5 or LRP6. Interacts with FZD8; the interaction is formed on WNT-binding and signaling. Interacts (via the phosphorylated PPPSP motif domains) with AXIN1; the interaction prevents inhibition of beta-catenin phosphorylation and signaling and is enhanced in the presence of GSK3B and WNT1 or WNT3A. Interacts (via beta-propeller regions 3 and 4) with DKK1; the interaction, enhanced by MESD and/or KREMEN, inhibits beta-catenin signaling by preventing GSK3-mediated phosphorylation of the PPPSP motifs and subsequent, AXIN1 binding. Interacts with MESD; the interaction prevents the formation of LRP5 aggregates, targets LRP5 to the plasma membrane and, when complexed with KREMEN2, increases DKK1 binding. Interacts with CSNK1E. Interacts with SOST; the interaction antagonizes canonical Wnt signaling. Interacts with APCDD1. {ECO:0000250, ECO:0000269 PubMed:11336703, ECO:0000269 PubMed:11448771, ECO:0000269 PubMed:14731402, ECO:0000269 PubMed:15143163, ECO:0000269 PubMed:15778503, ECO:0000269 PubMed:15908424, ECO:0000269 PubMed:16513652, ECO:0000269 PubMed:17488095, ECO:0000269 PubMed:19746449, ECO:0000269 PubMed:20393562}.
Tissue Specificity: Widely expressed, with the highest level of expression in the liver and in aorta
KEGG pathways: Wnt signaling pathway
Reactome pathways: disassembly of the destruction complex and recruitment of AXIN to the membrane; Disease; misspliced LRP5 mutants have enhanced beta-catenin-dependent signaling; negative regulation of TCF-dependent signaling by WNT ligand antagonists; regulation of FZD by ubiquitination; RNF mutants show enhanced WNT signaling and proliferation; Signaling by Wnt; Signaling by WNT in cancer; Signal Transduction; TCF dependent signaling in response to WNT; XAV939 inhibits tankyrase, stabilizing AXIN
GO function: coreceptor activity (IBA); Wnt-activated receptor activity (IBA); Wnt-protein binding (IBA)
GO process: adipose tissue development (IMP); anatomical structure regression (IEA); anterior/posterior pattern specification (IBA); apoptotic process involved in patterning of blood vessels (IEA); bone marrow development (IMP); bone morphogenesis (IMP); bone remodeling (IBA); branching involved in mammary gland duct morphogenesis (IBA); canonical Wnt signaling pathway (IDA); cell-cell signaling involved in mammary gland development (IEA); cell migration involved in gastrulation (IEA); cholesterol homeostasis (IMP); cholesterol metabolic process (IEA); embryonic camera-type eye morphogenesis (IBA); embryonic digit morphogenesis (IEA); embryonic limb morphogenesis (IBA); embryonic retina morphogenesis in camera-type eye (IBA); endocytosis (IEA); extracellular matrix-cell signaling (IEA); gastrulation with mouth forming second (IBA); glucose catabolic process (IMP); negative regulation of osteoblast differentiation (IMP); negative regulation of protein serine/threonine kinase activity (IMP); osteoblast development (IBA); positive regulation of cell proliferation (IDA); positive regulation of fat cell differentiation (IMP); positive regulation of mesenchymal cell proliferation (IMP); positive regulation of mitosis (IDA); positive regulation of osteoblast proliferation (IEA); positive regulation of sequence-specific DNA binding transcription factor activity (IEA); positive regulation of transcription, DNA-templated (IDA); positive regulation of transcription from RNA polymerase II promoter (IDA); regulation of apoptotic process (IEA); regulation of blood pressure (IMP); regulation of bone remodeling (IEA); regulation of canonical Wnt signaling pathway (IMP); regulation of insulin secretion involved in cellular response to glucose stimulus (IBA); response to peptide hormone (IEA); retinal blood vessel morphogenesis (IMP); retina morphogenesis in camera-type eye (IMP); somatic stem cell maintenance (IEA); Wnt signaling pathway (IDA); Wnt signaling pathway involved in dorsal/ventral axis specification (IDA)
GO component: endoplasmic reticulum (IEA); integral component of membrane (IEA); mitochondrion (IEA); plasma membrane (IDA); receptor complex (IDA)
Domains: Epidermal growth factor-like domain; LDLR class B repeat; Low density lipoprotein receptor-related protein, 5/6; Low-density lipoprotein (LDL) receptor class A repeat; Low-density lipoprotein (LDL) receptor class A, conserved site; Six-bladed beta-propeller, TolB-like